# IMP:diphosphate phospho-D-ribosyltransferase
KEGG reaction R01132

[Equation]
IMP + Diphosphate <=> Hypoxanthine + 5-Phospho-alpha-D-ribose 1-diphosphate

[Compounds]
Diphosphate (C00013, H4P2O7)
5-Phospho-alpha-D-ribose 1-diphosphate (C00119, C5H13O14P3)
IMP (C00130, C10H13N4O8P)
Hypoxanthine (C00262, C5H4N4O)

[Substrate-product pairs]
IMP / Hypoxanthine (RC00063)

[Pathways]
Purine metabolism (map00230)
Metabolic pathways (map01100)
Nucleotide metabolism (map01232)

[Enzymes]
hypoxanthine phosphoribosyltransferase (EC 2.4.2.8)

[Orthologs]
hypoxanthine phosphoribosyltransferase (hprT, hpt, K00760): human HPRT1; Arabidopsis HGPT; E. coli hpt
bifunctional protein TilS/HprT (tilS-hprT, K15780)
hypoxanthine phosphoribosyltransferase (HPT1, K19836): budding yeast HPT1

[Cross-references]
RHEA: 17976
